Malonyl-CoA biosynthesis in Pinus thunbergii (Japanese black pine) (Pinus thunbergiana)

Class: Lipid metabolism

Sub-pathway: malonyl-CoA from acetyl-CoA
Step 1 of 1: Acetyl-coenzyme A carboxylase carboxyl transferase subunit beta, chloroplastic, gene accD, UniProt P52769, EC 2.1.3.15
  N(6)-carboxybiotinyl-L-lysyl-[protein] + acetyl-CoA = N(6)-biotinyl-L-lysyl-[protein] + malonyl-CoA [RHEA:54728]
  Cofactors: Zn(2+)
  Location: Plastid, chloroplast stroma
  Evidence for the pathway: by sequence model
